ModelSEED model template for Gram-positive bacteria, version 7. Each reaction is followed by the functional roles that bring it into a model.

Urea <=> H2O + Cyanamide (rxn00564; conditional)
H2O + H+ + N-Isopropylammelide <=> Cyanuric acid + 2-Propanamine (rxn03846; conditional)
2 H2O + Cyanuric acid => H+ + H2CO3 + Biuret (rxn03847; conditional)
H2O + Biuret <=> NH3 + Allophanate (rxn03849; conditional)
O2 + 2 Atrazine => 2 Acetone + 2 Deisopropylatrazine (rxn03850; conditional)
O2 + 2 Deisopropylatrazine => 2 Acetaldehyde + 2 Deisopropyldeethylatrazine (rxn03853; conditional)
O2 + 2 Atrazine => 2 Acetaldehyde + 2 Deethylatrazine (rxn03851; conditional)
O2 + 2 Deethylatrazine => 2 Acetone + 2 Deisopropyldeethylatrazine (rxn03854; conditional)
H2O + H+ + Deisopropyldeethylatrazine <=> NH3 + 2-Chloro-4-hydroxy-6-amino-1,3,5-triazine (rxn03855; gapfilling)
H2O + H+ + Melamine <=> NH3 + Ammeline (rxn04777; gapfilling)
H2O + H+ + Ammeline <=> NH3 + Ammelide (rxn04778; conditional)
H2O + H+ + Ammelide <=> NH3 + Cyanuric acid (rxn04776; conditional)
H2O + H+ + Cyromazine <=> NH3 + N-Cyclopropylammeline (rxn04779; conditional)
H2O + H+ + N-Cyclopropylammeline <=> NH3 + N-Cyclopropylammelide (rxn04780; conditional)
H2O + H+ + N-Cyclopropylammelide <=> Cyanuric acid + Cyclopropylamine (rxn04781; conditional)
H2O + Atrazine <=> H+ + Cl- + Hydroxyatrazine (rxn06933; conditional)
H2O + 2-Chloro-4-hydroxy-6-amino-1,3,5-triazine <=> H+ + Cl- + Ammelide (rxn07177; conditional)
H2O + H+ + Hydroxyatrazine <=> Ethylamine + N-Isopropylammelide (rxn03845; conditional)
H2O + H+ + 2,4-Dihydroxy-6-(N'-ethyl)amino-1,3,5-triazine <=> Ethylamine + Cyanuric acid (rxn03858; conditional)
H2O + H+ + Deisopropylhydroxyatrazine <=> NH3 + 2,4-Dihydroxy-6-(N'-ethyl)amino-1,3,5-triazine (rxn03859; conditional)
H2O + Deisopropylatrazine <=> H+ + Cl- + Deisopropylhydroxyatrazine (rxn06935; conditional)

Name of this pathway: Atrazine degradation